Organism: Homo sapiens
Source: miRTarBase
Content: experimentally tested microRNA to target interactions; genes are those of the organism named

Weak evidence from HITS-CLIP, PMID 19536157 (5):
- MTHFD1L (methylenetetrahydrofolate dehydrogenase (NADP+ dependent) 1 like)
- RANBP6 (RAN binding protein 6)
- PPP1R3E (protein phosphatase 1 regulatory subunit 3E)
- MTF1 (metal regulatory transcription factor 1)
- C10orf105 (chromosome 10 open reading frame 105)

Weak evidence from HITS-CLIP, PMID 23313552 (3):
ATP11A HOOK3 RABGEF1

Weak evidence from HITS-CLIP, PMID 23824327 (8):
- ADH5 (alcohol dehydrogenase 5 (class III), chi polypeptide)
- DYRK4 (dual specificity tyrosine phosphorylation regulated kinase 4)
- SLC35G1 (solute carrier family 35 member G1)
- SV2C (synaptic vesicle glycoprotein 2C)
- TAOK1 (TAO kinase 1)
- TAS2R30 (taste 2 receptor member 30)
- TNFAIP3 (TNF alpha induced protein 3)
- ULBP3 (UL16 binding protein 3)

Weak evidence from HITS-CLIP, PMID 27418678 (2):
- ATP5PB (ATP synthase peripheral stalk-membrane subunit b)
- NFATC3 (nuclear factor of activated T cells 3)

Weak evidence from PAR-CLIP, PMID 20371350 (9):
RPL41, TAF7, TOB2, AURKA, USP45, TEF, GRPEL2, SLC31A1, GTPBP3

Weak evidence from PAR-CLIP, PMID 21572407 (7):
- CBX4 (chromobox 4)
- TJAP1 (tight junction associated protein 1)
- CCNG1 (cyclin G1)
- PPP1R12A (protein phosphatase 1 regulatory subunit 12A)
- H3-5 (H3.5 histone)
- BEND4 (BEN domain containing 4)
- PMAIP1 (phorbol-12-myristate-13-acetate-induced protein 1)

Weak evidence from PAR-CLIP, PMID 22012620 (4):
- EIF4H (eukaryotic translation initiation factor 4H)
- HEPHL1 (hephaestin like 1)
- PCSK1 (proprotein convertase subtilisin/kexin type 1)
- ZNF566 (zinc finger protein 566)

Weak evidence from PAR-CLIP, PMID 22100165 (6):
FOXO1, HPS4, KDM5A, NDUFV3, TMEM245, TRPV2

Weak evidence from PAR-CLIP, PMID 23446348 (8):
- AMD1 (adenosylmethionine decarboxylase 1)
- CYGB (cytoglobin)
- H3-3B (H3.3 histone B)
- PPP2CA (protein phosphatase 2 catalytic subunit alpha)
- MRPL51 (mitochondrial ribosomal protein L51)
- MSANTD4 (Myb/SANT DNA binding domain containing 4 with coiled-coils)
- RPRD2 (regulation of nuclear pre-mRNA domain containing 2)
- CDC5L (cell division cycle 5 like)

Weak evidence from PAR-CLIP, PMID 23592263 (1):
- TERF2IP (TERF2 interacting protein)

Weak evidence from PAR-CLIP, PMID 24398324 (1):
- NRAS (NRAS proto-oncogene, GTPase)

Weak evidence from PAR-CLIP, PMID 26701625 (4):
- ACACA (acetyl-CoA carboxylase alpha)
- ACTG1 (actin gamma 1)
- GATAD2A (GATA zinc finger domain containing 2A)
- NCAN (neurocan)

Weak evidence from PAR-CLIP, PMID 27292025 (3):
- RPL13A (ribosomal protein L13a)
- OCLN (occludin)
- CALM1 (calmodulin 1)

microRNA: hsa-miR-520c-5p
